DUXAP3 (Homo sapiens): relations recorded in Comparative Toxicogenomics Database

DUXAP3 is affected by chloropicrin [PMID 26352163, 28476498]; crocidolite asbestos [PMID 29523930]; temozolomide [PMID 31758290].